OptFlux repository model iAK692: Anaplerotic Reactions
Organism: an organism that the file does not name
3 reactions and 3 genes.

reaction | equation | compartment | EC | gene rule | PMID
SP0060 | phosphoenolpyruvate + H2O + CO2entry => phosphate + oxaloacetate + H+ | cytosol | 4.1.1.31 | SPLC1_S102200 | -
SP0061 | NAD+ + malate => NADH + CO2 + pyruvate | cytosol | 1.1.1.38 | SPLC1_S171090 | -
SP0062 | H2O + diphosphate => 2 phosphate + H+ | cytosol | 3.6.1.1 | SPLC1_S543300 | -